# PPIH-PRPf18 complex

Organism: Homo sapiens
Source: CORUM
Cell line: HeLa cells
Purification: molecular sieving
Reference: PMID 11823439

Subunits (2):
- PRPF18 (pre-mRNA processing factor 18): Pre-mRNA-splicing factor 18
- PPIH (peptidylprolyl isomerase H): Peptidyl-prolyl cis-trans isomerase H

Functions: mRNA splicing, via spliceosome
